Caption: A model for activation of Gli proteins during vertebrate Hh signaling. In the resting state of the Hh pathway (left), SuFu forms inactive complexes with Gli2 and Gli3-FL, which are sequestered in the cytoplasm. Without Hh stimulation, SuFu–Gli complexes traffic to the primary cilium at a low level independently of Smo; this basal ciliary trafficking is antagonized by PKA. Hh pathway stimulation (right) leads to the translocation of active Smo to the cilium, which, in turn, recruits SuFu–Gli complexes. Active Smo at cilia causes the dissociation of SuFu from Gli. Monomeric SuFu and Gli leave the cilium followed by Gli nuclear translocation and activation of the transcriptional program of the Hh pathway. PKA antagonizes Hh signaling by blocking ciliary localization of SuFu–Gli complexes, thus preventing coupling between active Smo and dissociation of SuFu–Gli complexes.
Paper: A mechanism for vertebrate Hedgehog signaling: recruitment to cilia and dissociation of SuFu–Gli protein complexes. Hanna Tukachinsky, et al. J Cell Biol. 2010 Oct 18;191(2):415-428. PMC2958481, Figure 6
Pathway figure: Activation of Gli proteins during vertebrate Hh signaling
